Complex: DRD1-GRIN1-GRIN2B-HRH3 complex
Species: Homo sapiens
Database: CORUM
Functions: G protein-coupled receptor signaling pathway; G protein-coupled dopamine receptor signaling pathway; glutamate receptor signaling pathway; regulation of ERK1 and ERK2 cascade; cellular response to histamine; ligand-gated ion channel signaling pathway
Cell line: HEK293T cells
Purification: bioluminescence resonance energy transfer
Reference: PMID 27370794

Subunits (4):
- DRD1 (dopamine receptor D1): D(1A) dopamine receptor
- GRIN1 (glutamate ionotropic receptor NMDA type subunit 1): Glutamate receptor ionotropic, NMDA 1
- GRIN2B (glutamate ionotropic receptor NMDA type subunit 2B): Glutamate receptor ionotropic, NMDA 2B
- HRH3 (histamine receptor H3): Histamine H3 receptor
